Candidate Homo sapiens genes, from OCR of the figure and alias matching: CD4, CD2, CD27, CD44, CD69, APC, CD200, CXCL9, CXCL10, CD40, CD80, CD86, CD274, CD28, CCR7

Caption: Mechanism of rejection of MHCIINEG myeloma cells by Id-specific CD4+ T cells. The following events are based on experiments where Id-secreting MOPC315 suspended in liquid Matrigel was injected subcutaneously in TCR-transgenic mice. (i–viii). (i) At the incipient tumor site, macrophages [CD11b+, CD11c−, CD80/CD86+ MHC IILO, F4/80+] start to infiltrate the tumor/Matrigel from day +1. Tumor-infiltrating macrophages become Id-primed by extracellular myeloma protein by the conventional MHC II presentation pathway (). (ii) Extracellular Id+ myeloma protein (or possibly Id-primed tumor APCs) drain to lymph nodes where Id-primed APCs stimulate Id-specific CD4+ T cells. Uncertainties as to the mechanism of Id+ Ag draining and the identity of Id-primed APCs are indicated by a question mark (?). (iii) Id-specific CD4+ T cells become activated by day +3, are substantially expanded by day +6 (), and polarize into Th1 cells by day +8 (, ). Upon activation in the tumor-draining lymph node, a number of molecules are significantly upregulated on the surface of the Id-specific CD4+ T cells, while some are consistently downregulated (). (iv) Activated CD4+ T cells (CD62LLOW) leave the lymph node and accumulate at the tumor site from day +6 (, ). (v) At the incipient tumor site, infiltrating Id-specific CD4+ T cells are re-activated by Id-primed macrophages (). (vi) Moreover, in addition to a sustained Th1 phenotype, the tumor-infiltrating CD4+ T cells dramatically change expression of a number of surface molecules (). Several molecules are upregulated on both activated CD4+ T cells in the tumor-draining lymph node, and on tumor-infiltrating CD4+ T cells, although at higher levels in the latter population. (vii) IFN-γ produced by tumor-infiltrating Th1 cells activates macrophages that up-regulate MHC class II on the cell surface and show increased expression of M1-associated surface molecules (, ). IFN-γ-activated macrophages acquire a tumoricidal phenotype with the upregulation of cytotoxicity-associated markers including granzyme A/B, and NKG2D (). In addition, purified activated macrophages can directly inhibit myeloma growth in vitro (, , ). The mechanisms underlying M1 macrophage-mediated growth inhibition is unknown, but once the macrophages are activated the growth inhibition is antigen independent (). (viii) Analysis by gene expression profiling and Luminex multiplex cytokine analyses has revealed that the Id-specific CD4+ Th1-mediated anti-tumor immune response has a striking resemblance to the characteristics of acute inflammatory responses (). Thus, we propose that Th1-mediated inflammatory responses may protect against cancer ().
Paper: How Do CD4+ T Cells Detect and Eliminate Tumor Cells That Either Lack or Express MHC Class II Molecules?. Ole Audun Werner Haabeth, et al. Front Immunol. 2014;5:174. PMC3995058, Figure 4
Pathway figure: Mechanism of rejection of MHCIINEG myeloma cells by Id-specific CD4+ T cells
